Tryptophan metabolism influenced csDMARD therapy in RA patients through multiomics analyses
Multiomics Analyses Reveal an Essential Role of Tryptophan in Treatment of csDMARDs in Rheumatoid Arthritis. Congcong Jian, et al. Adv Sci (Weinh). 2026 Feb;13(9). PMC12904049, F5

Tryptophan metabolism influenced csDMARD therapy in RA patients through multiomics analyses. (A) The correlation network showed the interactions between 27 differential metabolites, 8 differential bacteria, and 6 clinical indicators. (B) Protein–protein interaction network diagram of key genes IDO1, IDO2 and 31 key proteins. (C) The schematic map depicted the links of the tryptophan metabolism pathway, the gut microbiota, genes, proteins, phosphorylated proteins, and immune cells that collectively influence drug therapy response to RA. (D–G) The receiver operating characteristic (ROC) curve demonstrated the AUCs of metabolomics, microbiomics, transcriptomics, and proteomics models to differentiate between response and nonresponse patients, respectively

Candidate Homo sapiens genes, from OCR of the figure and alias matching: IRAK1, IGF1R, KRT1, HLA-DPB1, LGALS1, HLA-DPA1, CRP, MALT1, HLA-C, MAPK3, HLA-B, OSCAR, GPR183, IDO2, PPIF, GIGYF2, PTCD3, EPX, RAF1, CST7, RPL27, COMMD3-BMI1, RPS4X, CD3G, CD3D, IDO1, SRC, SIRPA, HMGB1, AFMID, PAG1, CD4, SAMHD1, KMO
Candidate Mus musculus genes, from OCR of the figure and alias matching: Irak1, Igf1r, Krt1, Lgals1, Crp, Rf, Malt1, Mapk3, Oscar, Gpr183, Ido2, Ppif, Gigyf2, Ptcd3, Epx, Raf1, Cst7, Rpl27, Rps4x, Cd3g, Cd3d, Ido1, Il1, Src, Sirpa, Hmgb1, Afmid, Pag1, Cd4, Samhd1, Kmo
